Carotenoids metabolic pathway in tepals of Chinese narcissus and gene expression changes during tepal pigmentation process
Structure of Pigment Metabolic Pathways and Their Contributions to White Tepal Color Formation of Chinese Narcissus tazetta var. chinensis cv Jinzhanyintai. Yujun Ren, et al. Int J Mol Sci. 2017 Sep;18(9):1923. PMC5618572, F8

Carotenoids metabolic pathway in tepals of Chinese narcissus and gene expression changes during tepal pigmentation process. The pathway is divided into three sub-pathways based on the functions of unigenes. The additive expression changes of unigenes at different tepal pigmentation stages (T2, T3, T4 and T5) are shown by color grids based on RPKM value. The presumed critical genes DXS, MCT, PSY, and CCD1/CCD4 in the pathway are marked with blue color. Black filled arrows indicate the substance metabolism directions; red filled arrows indicate two dominant flux of carotenoids metabolic pathway in tepals. Enzymes marked with sunlight indicate their catalytic activities can be influenced by light.

Text mining of the figure suggests these Homo sapiens genes: CCS
